Regulated entity: KLF4
Type: protein
Organism: Homo sapiens
Identifier: O43474
Protein name: Krueppel-like factor 4

Curated causal relations that act on it:
1. CTNNB1 (Catenin beta-1) up-regulates the activity of KLF4 by binding.
  Evidence (PMID 24482235; Mus musculus): The interaction of Beta-catenin with Tcf is important for Beta-catenin s's function in iPSCs induction. In addition, Beta-catenin interacts with Oct4, Sox2, and Klf4, respectively. In the reprogramming process, Beta-catenin further enhances expression of pluripotency-related genes.
2. MUC1 (Mucin-1) up-regulates the activity of KLF4 by binding.
  Evidence (PMID 17308127): Previous work has shown that the Kruppel-like factor 4 (KLF4) transcription factor represses p53 transcription by binding to the PE21 element. Our results show that MUC1-C binds constitutively to KLF4, occupies PE21 with KLF4, and enhances the KLF4 occupancy of PE21.
3. PLK1 (Serine/threonine-protein kinase PLK1) stabilizes KLF4 by phosphorylation at Ser234 (GKFVLKAsLSAPGSE).
  Evidence (PMID 31281496; Homo sapiens, HEK-293T cell): We further found that inhibition of polo-like kinase 1 could downregulate the expression of KLF4 and that PLK1 directly phosphorylated KLF4 at Ser234. Notably, phosphorylation of KLF4 by PLK1 caused the recruitment and binding of the E3 ligase TRAF6, which resulted in KLF4 K32 K63-linked ubiquitination and stabilization.
4. CD44 (CD44 antigen) increases the expression of KLF4 by transcriptional regulation (indirect).
  Evidence (PMID 34418441; Homo sapiens, fibroblast, pancreatic ductal carcinoma cell): CD44 KD reduced KLF4, ABCG2, and OCT3/4
5. MAPK7 (Mitogen-activated protein kinase 7) increases the expression of KLF4 by transcriptional regulation (indirect).
  Evidence (PMID 23612709; Homo sapiens): The MEK5-dependent activation of ERK5 promotes binding of the transcription factor SP1 to the promoter of the genes encoding the transcription factors Klf2 and Klf4, leading to their increased abundance. Subsequently, Klf2 and Klf4 bind to the Npnt promoter and induce the production of nephronectin during myoblast fusion
6. SPP1 (Osteopontin) increases the expression of KLF4 by transcriptional regulation (indirect).
  Evidence (PMID 34418441; Homo sapiens, fibroblast, pancreatic ductal carcinoma cell): OPN/SPP1 KD decreased the expressions of KLF4, NANOG, OCT3/4, and ABCG2 compared to scrambled control CAF-CM-treated PC cells
7. STAT6 (Signal transducer and activator of transcription 6) increases the expression of KLF4 by transcriptional regulation.
  Evidence (PMID 22378047; Homo sapiens): STAT6 coordinates and synergizes with both PPAR? and Kr ppel-like factor 4 (KLF4), a member of a family of proteins that contribute to macrophage function.
  Evidence (PMID 25934862; Homo sapiens): IL-4-induced macrophage polarization involves induction of STAT6 and KLF4 that induce each other and promote M2 polarization.
8. TRAF6 (TNF receptor-associated factor 6) stabilizes KLF4 by ubiquitination at Lys32 (SGPAGREkTLRQAGA).
  Evidence (PMID 31281496; Homo sapiens, HEK-293T cell): We further found that inhibition of polo-like kinase 1 could downregulate the expression of KLF4 and that PLK1 directly phosphorylated KLF4 at Ser234. Notably, phosphorylation of KLF4 by PLK1 caused the recruitment and binding of the E3 ligase TRAF6, which resulted in KLF4 K32 K63-linked ubiquitination and stabilization.
9. MRTFA (Myocardin-related transcription factor A) down-regulates KLF4 (indirect).
  Evidence (PMID 21673106; Homo sapiens; miR-143 and miR-145 target KLF4): This result suggests that mrtf-a, but not myocd, is essential for bmp4-dependent induction ofmir-143/145gene transcription. Of the mirnas identified to target klf4, only mir-143 and mir-145 were induced at least 1.5-fold by both bmp4 and tgf- , suggesting that they may be critical for bmp4- and tgf- -mediated reduction of klf4.
10. MYOCD (Myocardin) down-regulates KLF4 (indirect).
  Evidence (PMID 21673106; Homo sapiens; miR-143 and miR-145 target KLF4): These results further confirm that bmp4 requires mrtf-a, whereas tgf-_ requires myocd for the induction of pri-mir-143/145 and down-regulation of klf4.
11. Cullin 1-RBX1-Skp1 (complex: RBX1, SKP1, CUL1) destabilizes KLF4 by ubiquitination.
  Evidence (PMID 26087183; Homo sapiens, liver cancer cell): F-box protein FBXO22 mediates polyubiquitination and degradation of KLF4 to promote hepatocellular carcinoma progression
12. FBXO22 (F-box only protein 22) destabilizes KLF4 by ubiquitination.
  Evidence (PMID 26087183; Homo sapiens, liver cancer cell): F-box protein FBXO22 mediates polyubiquitination and degradation of KLF4 to promote hepatocellular carcinoma progression
13. HUWE1 (E3 ubiquitin-protein ligase HUWE1) destabilizes KLF4 by ubiquitination.
  Evidence (PMID 28084302; Homo sapiens): K48 linked KLF4 ubiquitination by E3 ligase Mule controls T-cell proliferation and cell cycle progression. Instead, we identified the transcription factor KLF4 as a novel Mule substrate that is ubiquitinated by this E3 ligase and thus undergoes proteasomal degradation in T cells. Here we report that Lys-48-linked ubiquitination of the transcription factor KLF4 mediated by the E3 ligase Mule promotes T-cell entry into S phase.